An enzyme

[Reaction]
* D-glutamate + H2O + O2 = 2-oxoglutarate + NH3 + H2O2

[Reactions in KEGG]
* alpha-Amino acid + H2O + Oxygen <=> 2-Oxo acid + Ammonia + Hydrogen peroxide (R06124)
* D-Glutamate + H2O + Oxygen <=> 2-Oxoglutarate + Ammonia + Hydrogen peroxide (R00279)

[Substrates]
* D-glutamate; H2O; O2

[Products]
* 2-oxoglutarate; NH3; H2O2

[Pathways]
* D-Amino acid metabolism (map00470)
* Metabolic pathways (map01100)

Name of this enzyme: D-glutamate oxidase
EC 1.4.3.7
Class: Oxidoreductases > Acting on the CH-NH2 group of donors > With oxygen as acceptor
Systematic name: D-glutamate:oxygen oxidoreductase (deaminating)
Also called: D-glutamic oxidase; D-glutamic acid oxidase

[History]
* EC 1.4.3.7 created 1972

[References]
* ROCCA E and GHIRETTI F. Purification and properties of D-glutamic acid oxidase from Octopus vulgaris Lam. Arch Biochem Biophys 77:336-49 (1958) PMID:13583997
* Urich K. [D-Glutamate oxidase from the antennal gland of the crayfish Oronectes limosus: purification and characterization] Z Naturforsch B 23:1508-11 (1968) PMID:4387700
